Bendroflumethiazide
organism not stated, Comparative Toxicogenomics Database, MeSH D001539

Bendroflumethiazide results in decreased activity of protein:
- SLC12A3 (PMID 21963515)
